EC 2.4.1.10: levansucrase (BRENDA) (part 8 of 8)
Reaction: Sucrose + [6)-beta-D-fructofuranosyl-(2->]n alpha-D-glucopyranoside = D-glucose + [6)-beta-D-fructofuranosyl-(2->]n+1 alpha-D-glucopyranoside

Protein in Halomonas smyrnensis AAD6: sacB (M1QZ44) [Kirtel 2018]
Substrates and products in Halomonas smyrnensis AAD6: the enzyme cannot hydrolyze levan from Halomonas smyrnensis, Zymomonas mobilis and Bacillus subtilis, and inulin from chicory [Kirtel 2018]; sucrose -> levan + fructooligosaccharides (the reaction occurs only in the presence of high salt concentrations (more than 1.5 M NaCl)) [Kirtel 2018]; sucrose + cellobiose -> fructosylated cellobiose + ? [Kirtel 2018]; sucrose + galactose -> Fru(beta-2,6)Gal + ? [Kirtel 2018]; sucrose + glucose -> 1-kestotriose + 6-kestotriose + 1-kestotetraose + ? [Kirtel 2018]

Protein in Leuconostoc mesenteroides MTCC10508: A0A481MY41 [Jadaun 2019]
Substrates and products in Leuconostoc mesenteroides MTCC10508: jaggary -> D-glucose + fructose + kestose + nystose + difructose + levan [Jadaun 2019]; sucrose + D-xylose -> ? [Jadaun 2019]; sucrose + lactose -> ? [Jadaun 2019]; sucrose + maltose -> ? [Jadaun 2019]; sucrose + sorbitol -> ? [Jadaun 2019]

Protein in Clostridium arbusti: studied in [Li 2017]
Substrates and products in Clostridium arbusti: sucrose + H2O -> D-glucose + D-fructose [Li 2017]; sucrose + melibiose -> D-glucose + raffinose (when 30% (w/v) sucrose and 30% (w/v) melibiose are catalyzed using 3% (w/v) whole cells at pH 6.5 (50 mM sodium phosphate buffer) and 55°C, the highest raffinose yield is 222 g/l after a 6 h reaction. The conversion ratio from each substrate to raffinose is 50%) [Li 2017]
pH optimum in Clostridium arbusti: 6.5 (in 50 mM sodium phosphate buffer) [Li 2017]
Temperature optimum in Clostridium arbusti: 55 °C [Li 2017]
Cloning in Clostridium arbusti: expressed in Escherichia coli BL21(DE3) cells [Li 2017]

Protein in Lolium perenne: B0I1Q7 (isoform 6G-FFT2) [Rasmussen 2014]
Source tissue in Lolium perenne: leaf blade (the relative expression of the fructan biosynthetic genes 1-SST and 6-SFT, encoding sucrose:sucrose 1-fructosyltransferase and sucrose:fructan 6-fructosyltransferase, respectively, and 6G-FFT/1-FFT isoform 6G-FFT 2 correlates positively with the accumulation of fructans in both blades and pseudostems. Isoform 6G-FFT 2 is highly expressed in cultivar E, that accumulatss the highest levels of fructans in this study) [Rasmussen 2014]; pseudostem (the relative expression of the fructan biosynthetic genes 1-SST and 6-SFT, encoding sucrose:sucrose 1-fructosyltransferase and sucrose:fructan 6-fructosyltransferase, respectively, and 6G-FFT/1-FFT isoform 6G-FFT 2 correlates positively with the accumulation of fructans in both blades and pseudostems. Isoform 6G-FFT 2 is highly expressed in cultivar E, that accumulatss the highest levels of fructans in this study) [Rasmussen 2014]
Application in Lolium perenne: agriculture (the presence of distinct 6G-FFT sequence variants appears to be associated with the capacity of high sugar-content grasses to accumulate higher fructan levels particularly at warmer temperatures) [Rasmussen 2014]
Names used in Lolium perenne: 6G-FFT2 [Rasmussen 2014]

Protein in Dactylis glomerata / Phleum pratense: studied in [Visnapuu 2015]
Substrates and products in Dactylis glomerata / Phleum pratense: 2 sucrose -> 6-kestose + D-glucose [Visnapuu 2015]; levan synthesis, the first reaction of levan synthesis is formation of 6-kestose from two molecules of sucrose, one acting as a fructosyl donor and the other as an acceptor. 6-Kestose is further extended through numerous transfructosylation reactions [Visnapuu 2015]
Function in Dactylis glomerata / Phleum pratense: physiological function (in addition to fructooligosaccharides, levansucrases produce polymeric levan, degree of polymerization of which can be very high. The plant enzyme synthesizes linear beta-2,6-linked fructans which are referred to as plant levans or phleins. Phleins have lower degree of polymerization than bacterial levans which usually have polymers of DP over 100) [Visnapuu 2015]
Localisation in Dactylis glomerata / Phleum pratense: extracellular [Visnapuu 2015]

Protein in Lactobacillus gasseri: studied in [Visnapuu 2015]
Substrates and products in Lactobacillus gasseri: 2 sucrose -> 6-kestose + D-glucose [Visnapuu 2015]; levan synthesis, the first reaction of levan synthesis is formation of 6-kestose from two molecules of sucrose, one acting as a fructosyl donor and the other as an acceptor. 6-Kestose is further extended through numerous transfructosylation reactions [Visnapuu 2015]
Function in Lactobacillus gasseri: physiological function (in addition to fructooligosaccharides, levansucrases produce polymeric levan, degree of polymerization of which can be very high) [Visnapuu 2015]
Localisation in Lactobacillus gasseri: extracellular [Visnapuu 2015]

Protein in Erwinia tasmaniensis Et1/99: lsc (B2VCC3) [Polsinelli 2019, Polsinelli 2020]
Natural substrates and products in Erwinia tasmaniensis Et1/99: sucrose + [beta-D-fructofuranosyl-(2->6)]n alpha-D-glucopyranoside -> D-glucose + [beta-D-fructofuranosyl-(2->6)]n+1 alpha-D-glucopyranoside [Polsinelli 2020]
Substrates and products in Erwinia tasmaniensis Et1/99: sucrose + sucrose -> D-glucose + 6-kestose + 6-nystose + 6,6,6-kestopentaose + levanbiose + levantriose + ? [Polsinelli 2019]; the enzyme also hydrolyzes sucrose to D-glucose and D-fructose [Polsinelli 2020]; sucrose + sucrose -> D-glucose + low-molecular weight levan + short-chain fructooligosaccharides (DP 3-6) [Polsinelli 2020]

Protein in Limosilactobacillus reuteri 21: studied in [Biedendieck 2007]
Substrates and products in Limosilactobacillus reuteri 21: alpha-D-galactopyranosyl-1,2-beta-D-fructofuranoside + alpha-D-galactopyranosyl-1,2-beta-D-fructofuranoside -> ? (besides the major product, levan, the enzyme produces two galactosyloligofructosides with D-Gal-Fru) [Biedendieck 2007]; alpha-D-mannopyranosyl-1,2-beta-D-fructofuranoside + alpha-D-mannopyranosyl-1,2-beta-D-fructofuranoside -> ? (only one mannosyloligofructoside is formed) [Biedendieck 2007]; alpha-D-xylopyranosyl-1,2-beta-D-fructofuranoside + alpha-D-xylopyranosyl-1,2-beta-D-fructofuranoside -> ? (besides the major product, levan, the enzyme produces at least three different xylosyloligofructosides with D-Xyl-Fru) [Biedendieck 2007]

Protein in Bacillus velezensis SK 21.002: studied in [Li 2015b]; isolated from soil of beet gardens [Wu 2015]
Natural substrates and products in Bacillus velezensis SK 21.002: sucrose + alpha-D-glucosyl-(1->2)-[(2->6)-alpha-D-fructosyl]n -> D-glucose + alpha-D-glucosyl-(1->2)-[(2->6)-alpha-D-fructosyl]n+1 [Li 2015b]
Substrates and products in Bacillus velezensis SK 21.002: sucrose + lactose -> D-glucose + lactosylfructoside (method optimization for lactosylfructoside biosynthesis, overview. Equal concentration of the two substrates showed a better performance than the other concentration ratios; product: lactosylfructoside is a functional oligosaccharide consisting of D-glucose, D-galactose, and D-fructose. Purification of the trisaccharide from the product using a HPLC system and confirmation by NMR spectroscopy) [Wu 2015]

Protein in Leuconostoc mesenteroides NTM048: isolated from fresh green peas [Ishida 2016]
Natural substrates and products in Leuconostoc mesenteroides NTM048: levan synthesis from sucrose [Ishida 2016]
Substrates and products in Leuconostoc mesenteroides NTM048: measurement of sucrose hydrolysis [Ishida 2016]; sucrose + alpha-D-glucosyl-(1->2)-[(2->6)-beta-D-fructosyl]n -> D-glucose + alpha-D-glucosyl-(1->2)-[(2->6)-beta-D-fructosyl]n+1 [Ishida 2016]

Protein in Beijerinckia indica subsp. indica ATCC 9039: Bind_2021 (B2IF78) [Hill 2019, Jakob 2019]
Natural substrates and products in Beijerinckia indica subsp. indica ATCC 9039: sucrose + [beta-D-fructofuranosyl-(2->6)]n alpha-D-glucopyranoside -> D-glucose + [beta-D-fructofuranosyl-(2->6)]n+1 alpha-D-glucopyranoside [Hill 2019, Jakob 2019]
Substrates and products in Beijerinckia indica subsp. indica ATCC 9039: the enzyme also hydrolyzes sucrose to D-glucose and D-fructose [Hill 2019]; sucrose + sucrose -> D-glucose + levan [Hill 2019]

Protein in Gluconobacter oxydans 621H: GOX0873 (Q5FSK0) [Hill 2019]
Natural substrates and products in Gluconobacter oxydans 621H: sucrose + [beta-D-fructofuranosyl-(2->6)]n alpha-D-glucopyranoside -> D-glucose + [beta-D-fructofuranosyl-(2->6)]n+1 alpha-D-glucopyranoside [Hill 2019]
Substrates and products in Gluconobacter oxydans 621H: the enzyme also hydrolyzes sucrose to D-glucose and D-fructose [Hill 2019]; sucrose + sucrose -> D-glucose + levan [Hill 2019]

Protein in Natronococcus amylolyticus DSM 10524: C491_20192 (L9X0M4) [Hill 2019]
Natural substrates and products in Natronococcus amylolyticus DSM 10524: sucrose + [beta-D-fructofuranosyl-(2->6)]n alpha-D-glucopyranoside -> D-glucose + [beta-D-fructofuranosyl-(2->6)]n+1 alpha-D-glucopyranoside [Hill 2019]
Substrates and products in Natronococcus amylolyticus DSM 10524: the enzyme also hydrolyzes sucrose to D-glucose and D-fructose [Hill 2019]; sucrose + sucrose -> D-glucose + levan [Hill 2019]

Protein in Streptococcus salivarius K12: RSSL_00230 (J7TH23) [Hill 2019]
Natural substrates and products in Streptococcus salivarius K12: sucrose + [beta-D-fructofuranosyl-(2->6)]n alpha-D-glucopyranoside -> D-glucose + [beta-D-fructofuranosyl-(2->6)]n+1 alpha-D-glucopyranoside [Hill 2019]
Substrates and products in Streptococcus salivarius K12: the enzyme also hydrolyzes sucrose to D-glucose and D-fructose [Hill 2019]; sucrose + sucrose -> D-glucose + levan [Hill 2019]

Protein in Bacillus licheniformis RN-01: studied in [Kanjanatanin 2019]
Natural substrates and products in Bacillus licheniformis RN-01: sucrose + [beta-D-fructofuranosyl-(2->6)]n alpha-D-glucopyranoside -> D-glucose + [beta-D-fructofuranosyl-(2->6)]n+1 alpha-D-glucopyranoside [Kanjanatanin 2019]
Substrates and products in Bacillus licheniformis RN-01: the enzyme also hydrolyzes sucrose to D-glucose and D-fructose [Kanjanatanin 2019]; sucrose + sucrose -> D-glucose + 1-kestose + nystose + ? [Kanjanatanin 2019]

Protein in Bacillus subtilis QB127: studied in [Mäntsälä 1982]
Natural substrates and products in Bacillus subtilis QB127: sucrose + (2,6-beta-D-fructosyl)n -> glucose + (2,6-beta-D-fructosyl)n+1 (activity is affected by sacU mutation) [Mäntsälä 1982]
Substrates and products in Bacillus subtilis QB127: sucrose + (2,6-beta-D-fructosyl)n -> glucose + (2,6-beta-D-fructosyl)n+1 [Mäntsälä 1982]

Protein in Limosilactobacillus reuteri 121: lev (Q8GGV4) [Ozimek 2005]; studied in [Malten 2006, Ozimek 2006]
Substrates and products in Limosilactobacillus reuteri 121: sucrose -> levan + kestose (at concentrations below 85 mM (at 37°C). Above 85 mM sucrose, the transglycosylation activity of Lev gradually becomes significant. Transglycosylation never exceeds 50% of total enzyme activity) [Ozimek 2006]

Protein in Geobacillus stearothermophilus: ATCC12980 [Park 2005]
Substrates and products in Geobacillus stearothermophilus: sucrose + lactose -> lactosucrose [Park 2005]
Application in Geobacillus stearothermophilus: synthesis (production of the artificial sweetener, lactosucrose) [Park 2005]

Protein in Paenibacillus polymyxa: KCCM35411 [Park 2005]
Substrates and products in Paenibacillus polymyxa: sucrose + lactose -> lactosucrose [Park 2005]
Application in Paenibacillus polymyxa: synthesis (production of the artificial sweetener, lactosucrose) [Park 2005]

Protein in Sterigmatomyces elviae: ATCC18894 [Park 2005]
Substrates and products in Sterigmatomyces elviae: sucrose + lactose -> lactosucrose [Park 2005]
Application in Sterigmatomyces elviae: synthesis (production of the artificial sweetener, lactosucrose) [Park 2005]

Protein in Erwinia amylovora ATCC 49946: lsc (Q46654) [Wuerges 2015]; A0A0M3KKU6 [Jakob 2019]
Natural substrates and products in Erwinia amylovora ATCC 49946: sucrose + [beta-D-fructofuranosyl-(2->6)]n alpha-D-glucopyranoside -> D-glucose + [beta-D-fructofuranosyl-(2->6)]n+1 alpha-D-glucopyranoside [Jakob 2019]

Protein in Bacillus amyloliquefaciens KK9: M9TNM8 [Phengnoi 2020]
Natural substrates and products in Bacillus amyloliquefaciens KK9: sucrose + [beta-D-fructofuranosyl-(2->6)]n alpha-D-glucopyranoside -> D-glucose + [beta-D-fructofuranosyl-(2->6)]n+1 alpha-D-glucopyranoside [Phengnoi 2020]
Substrates and products in Bacillus amyloliquefaciens KK9: sucrose + sucrose -> D-glucose + levan type-fructan [Phengnoi 2020]

Protein in Azotobacter chroococcum: studied in [Jakob 2019]
Natural substrates and products in Azotobacter chroococcum: sucrose + [beta-D-fructofuranosyl-(2->6)]n alpha-D-glucopyranoside -> D-glucose + [beta-D-fructofuranosyl-(2->6)]n+1 alpha-D-glucopyranoside [Jakob 2019]
Names used in Azotobacter chroococcum: T2-LS [Jakob 2019]

Protein in Burkholderia vietnamiensis: Bcep1808_4836 (A4JNE0) [Jakob 2019]
Natural substrates and products in Burkholderia vietnamiensis: sucrose + [beta-D-fructofuranosyl-(2->6)]n alpha-D-glucopyranoside -> D-glucose + [beta-D-fructofuranosyl-(2->6)]n+1 alpha-D-glucopyranoside [Jakob 2019]
Names used in Burkholderia vietnamiensis: T2-LS [Jakob 2019]

Protein in Gluconobacter albidus / Kozakia baliensis: studied in [Jakob 2019]
Natural substrates and products in Gluconobacter albidus / Kozakia baliensis: sucrose + [beta-D-fructofuranosyl-(2->6)]n alpha-D-glucopyranoside -> D-glucose + [beta-D-fructofuranosyl-(2->6)]n+1 alpha-D-glucopyranoside [Jakob 2019]
Names used in Gluconobacter albidus / Kozakia baliensis: T1-LS [Jakob 2019]

Protein in Zymomonas mobilis subsp. mobilis: sacB (P0DJA3) [Jakob 2019]
Natural substrates and products in Zymomonas mobilis subsp. mobilis: sucrose + [beta-D-fructofuranosyl-(2->6)]n alpha-D-glucopyranoside -> D-glucose + [beta-D-fructofuranosyl-(2->6)]n+1 alpha-D-glucopyranoside [Jakob 2019]
Names used in Zymomonas mobilis subsp. mobilis: T1-LS [Jakob 2019]

Protein in Aspergillus awamori EM66: studied in [Mostafa 2018]
Natural substrates and products in Aspergillus awamori EM66: sucrose + [beta-D-fructofuranosyl-(2->6)]n alpha-D-glucopyranoside -> D-glucose + [beta-D-fructofuranosyl-(2->6)]n+1 alpha-D-glucopyranoside [Mostafa 2018]
Substrates and products in Aspergillus awamori EM66: sucrose + sucrose -> D-glucose + levan [Mostafa 2018]

Protein in Bacillus subtilis NRC 16: studied in [Salama 2019]
Natural substrates and products in Bacillus subtilis NRC 16: sucrose + [beta-D-fructofuranosyl-(2->6)]n alpha-D-glucopyranoside -> D-glucose + [beta-D-fructofuranosyl-(2->6)]n+1 alpha-D-glucopyranoside [Salama 2019]
Substrates and products in Bacillus subtilis NRC 16: sucrose + sucrose -> D-glucose + levan [Salama 2019]

Protein in Clostridium arbusti SL206: studied in [Li 2017]
Substrates and products in Clostridium arbusti SL206: sucrose + H2O -> D-glucose + D-fructose [Li 2017]; sucrose + melibiose -> D-glucose + raffinose (when 30% (w/v) sucrose and 30% (w/v) melibiose are catalyzed using 3% (w/v) whole cells at pH 6.5 (50 mM sodium phosphate buffer) and 55°C, the highest raffinose yield is 222 g/l after a 6 h reaction. The conversion ratio from each substrate to raffinose is 50%) [Li 2017]

Protein in Aspergillus tamarii URM 4634: studied in [de Oliveira 2019]
Substrates and products in Aspergillus tamarii URM 4634: sucrose -> fructooligosaccharides + D-glucose [de Oliveira 2019]; sucrose + H2O -> beta-D-fructose + alpha-D-glucose [de Oliveira 2019]

Protein in Bacillus subtilis QB112: studied in [Chambert 1990]
Substrates and products in Bacillus subtilis QB112: sucrose + (2,6-beta-D-fructosyl)n -> glucose + (2,6-beta-D-fructosyl)n+1 [Chambert 1990]

Protein in Bacillus subtilis BS5C4: BS5C4 constitutive strain [Berthou 1974]
Substrates and products in Bacillus subtilis BS5C4: sucrose + (2,6-beta-D-fructosyl)n <=> glucose + (2,6-beta-D-fructosyl)n+1 [Berthou 1974]

Protein in Rahnella aquatilis ATCC 15552: strain ATCC15552, lscR gene [Kim 2003]
Substrates and products in Rahnella aquatilis ATCC 15552: sucrose + (2,6-beta-D-fructosyl)n -> glucose + (2,6-beta-D-fructosyl)n+1 [Kim 2003]

Protein in Bacillus sp. (in: Bacteria) TH4-2: studied in [Ben Ammar 2002]
Substrates and products in Bacillus sp. (in: Bacteria) TH4-2: sucrose + (2,6-beta-D-fructosyl)n -> glucose + (2,6-beta-D-fructosyl)n+1 [Ben Ammar 2002]

Protein in Zymomonas mobilis ZM1: sacB (Q60114) [Sunitha 2000]
Substrates and products in Zymomonas mobilis ZM1: sucrose + (2,6-beta-D-fructosyl)n -> glucose + (2,6-beta-D-fructosyl)n+1 [Sunitha 2000]

Protein in Fructilactobacillus sanfranciscensis TMW 1.392: levS (Q70XJ9) [Tieking 2005]
Natural substrates and products in Fructilactobacillus sanfranciscensis TMW 1.392: in Lactobacillus sanfranciscensis TMW 1.392, sucrose metabolism and formation of fructan and 1-kestose is dependent on the activity of a single enzyme, levansucrase [Tieking 2005]

Protein in Bacillus amyloliquefaciens IFO15535: IFO15535 [Park 2005]
Substrates and products in Bacillus amyloliquefaciens IFO15535: sucrose + lactose -> lactosucrose [Park 2005]

Protein in Geobacillus stearothermophilus ATCC 12980: ATCC12980 [Park 2005]
Substrates and products in Geobacillus stearothermophilus ATCC 12980: sucrose + lactose -> lactosucrose [Park 2005]

Protein in Paenibacillus polymyxa KCCM35411: KCCM35411 [Park 2005]
Substrates and products in Paenibacillus polymyxa KCCM35411: sucrose + lactose -> lactosucrose [Park 2005]

Protein in Pseudomonas syringae IFO14086: IFO14086 [Park 2005]
Substrates and products in Pseudomonas syringae IFO14086: sucrose + lactose -> lactosucrose [Park 2005]

Protein in Rahnella aquatilis KCTC2858: KCTC2858 [Park 2005]
Substrates and products in Rahnella aquatilis KCTC2858: sucrose + lactose -> lactosucrose [Park 2005]

Protein in Sterigmatomyces elviae ATCC 18894: ATCC18894 [Park 2005]
Substrates and products in Sterigmatomyces elviae ATCC 18894: sucrose + lactose -> lactosucrose [Park 2005]

Protein in Bacillus amyloliquefaciens ATCC 23350: sacB (P21130) [Tian 2014]
Substrates and products in Bacillus amyloliquefaciens ATCC 23350: design and evaluation of a bi-enzymatic system: combined use of levansucrase from Bacillus amyloliquefaciens and endoinulinase from Aspergillus niger in a one-step reaction for the synthesis of fructooligosaccharides (FOS) and oligolevans using sucrose as the sole substrate, overview. At the initial stage of time course, short chain fructooligosaccharides, 1-kestose, nystose, and 1F-fructosylnystose are the major products, whilst 6-kestose, medium chain fructooligosaccharides (mcFOSs, levanohexaose, levanopentaose) and oligolevans become the dominant ones at the late stage. NMR analysis of levan, levanopentaose and levanohexaose, overview [Tian 2014]

Protein in Zymomonas mobilis 113S: studied in [Vigants 2013]
Natural substrates and products in Zymomonas mobilis 113S: levan biosynthesis and fructooligosaccharide biosynthesis [Vigants 2013]

Protein in Leuconostoc mesenteroides B?512: m1ft (Q5IS34) [Li 2015d]
Substrates and products in Leuconostoc mesenteroides B?512: sucrose + lactose -> D-glucose + beta-D-galactopyranosyl-(1->4)-beta-D-glucopyranosyl-(1->2)-beta-D-fructofuranoside (optimized conditions are pH 6.5, 50°C, 27% w/v sucrose, 27% w/v lactose, and 5 U/ml of the purified recombinant enzyme; product: i.e. lactosefructose or lactosucrose) [Li 2015d]

Protein in Paraburkholderia graminis ATCC 700544: BgramDRAFT_4066 (B1G3X6) [Jakob 2019]
Natural substrates and products in Paraburkholderia graminis ATCC 700544: sucrose + [beta-D-fructofuranosyl-(2->6)]n alpha-D-glucopyranoside -> D-glucose + [beta-D-fructofuranosyl-(2->6)]n+1 alpha-D-glucopyranoside [Jakob 2019]

Protein in Zymomonas mobilis subsp. mobilis ATCC 31821: sacB (P0DJA3) [Jakob 2019]
Natural substrates and products in Zymomonas mobilis subsp. mobilis ATCC 31821: sucrose + [beta-D-fructofuranosyl-(2->6)]n alpha-D-glucopyranoside -> D-glucose + [beta-D-fructofuranosyl-(2->6)]n+1 alpha-D-glucopyranoside [Jakob 2019]

Protein in Bacillus subtilis ATCC 6051 / Bacillus subtilis CECT 3: studied in [Ruiz-Aceituno 2017]
Substrates and products in Bacillus subtilis ATCC 6051 / Bacillus subtilis CECT 3: sucrose + isomaltose -> D-glucose + theanderose [Ruiz-Aceituno 2017]

Protein in Gluconacetobacter diazotrophicus SRT4: lsdA (Q43998) (recombinant enzyme expressed in Escherichia coli) [Martinez-Fleites 2005]

Protein in Bacillus subtilis NRC 33a: studied in [Abdel-Fattah 2005]

Protein in Lactobacillus sp. / Streptococcus sp.: studied in [van Hijum 2006]

Protein in Pseudomonas chlororaphis subsp. aurantiaca S-4380: gene lscA, expression in Escherichia coli DH5alpha [Kang 2007]

Protein in Pseudomonas savastanoi pv. glycinea PG4180: A0A0P9RZM9 (gene lscB; two functional lsc alleles) [Mehmood 2015]

References:
[Chambert 1990] Chambert, R.; Petit-Glatron, M.F. Reversible thermal unfolding of Bacillus subtilis levansucrase is modulated by Fe3+ and Ca2+ (1990), FEBS Lett., 275, 61-64.
[Berthou 1974] Berthou, J.; Laurent, A.; Lebrun, E.; van Rapenbusch, R. Letter: Crystallography of Bacillus subtilis levansucrase (1974), J. Mol. Biol., 82, 111-113.
[Mäntsälä 1982] Mäntsälä, P.; Puntala, M. Comparison of levansucrase from Bacillus subtilis and from Bacillus amyloliquefaciens (1982), FEMS Microbiol. Lett., 13, 395-399.
[Kim 2003] Kim, H.; Park, H.E.; Kim, M.J.; Lee, H.G.; Yang, J.Y.; Cha, J. Enzymatic characterization of a recombinant levansucrase from Rahnella aquatilis ATCC 15552 (2003), J. Microbiol. Biotechnol., 13, 230-235.
[Ben Ammar 2002] Ben Ammar, Y.; Matsubara, T.; Ito, K.; Iizuka, M.; Limpaseni, T.; Pongsawasdi, P.; Minamiura, N. Characterization of a thermostable levansucrase from Bacillus sp. TH4-2 capable of producing high molecular weight levan at high temperatures (2002), J. Biotechnol., 99, 111-119.
[Sunitha 2000] Sunitha, K.; Chung, B.H.; Jang, K.H.; Song, K.B.; Kim, C.H.; Rhee, S.K. Refolding and purification of Zymomonas mobilis levansucrase produced as inclusion bodies in fed-batch culture of recombinant Escherichia coli (2000), Protein Expr. Purif., 18, 388-393.
[Ozimek 2005] Ozimek, L.K.; Euverink, G.J.; van der Maarel, M.J.; Dijkhuizen, L. Mutational analysis of the role of calcium ions in the Lactobacillus reuteri strain 121 fructosyltransferase (levansucrase and inulosucrase) enzymes (2005), FEBS Lett., 579, 1124-1128.
[Malten 2006] Malten, M.; Biedendieck, R.; Gamer, M.; Drews, A.C.; Stammen, S.; Buchholz, K.; Dijkhuizen, L.; Jahn, D. A Bacillus megaterium plasmid system for the production, export, and one-step purification of affinity-tagged heterologous levansucrase from growth medium (2006), Appl. Environ. Microbiol., 72, 1677-1679.
[Tieking 2005] Tieking, M.; Ehrmann, M.A.; Vogel, R.F.; Gaenzle, M.G. Molecular and functional characterization of a levansucrase from the sourdough isolate Lactobacillus sanfranciscensis TMW 1.392 (2005), Appl. Microbiol. Biotechnol., 66, 655-663.
[Biedendieck 2007] Biedendieck, R.; Beine, R.; Gamer, M.; Jordan, E.; Buchholz, K.; Seibel, J.; Dijkhuizen, L.; Malten, M.; Jahn, D. Export, purification, and activities of affinity tagged Lactobacillus reuteri levansucrase produced by Bacillus megaterium (2007), Appl. Microbiol. Biotechnol., 74, 1062-1073.
[Martinez-Fleites 2005] Martinez-Fleites, C.; Ortiz-Lombardia, M.; Pons, T.; Tarbouriech, N.; Taylor, E.J.; Arrieta, J.G.; Hernandez, L.; Davies, G.J. Crystal structure of levansucrase from the Gram-negative bacterium Gluconacetobacter diazotrophicus (2005), Biochem. J., 390, 19-27.
[Park 2005] Park, N.H.; Choi, H.J.; Oh, D.K. Lactosucrose production by various microorganisms harboring levansucrase activity (2005), Biotechnol. Lett., 27, 495-497.
[Abdel-Fattah 2005] Abdel-Fattah, A.F.; Mahmoud, D.A.; Esawy, M.A. Production of levansucrase from Bacillus subtilis NRC 33a and enzymic synthesis of levan and Fructo-Oligosaccharides (2005), Curr. Microbiol., 51, 402-407.
[van Hijum 2006] van Hijum, S.A.; Kralj, S.; Ozimek, L.K.; Dijkhuizen, L.; van Geel-Schutten, I.G. Structure-function relationships of glucansucrase and fructansucrase enzymes from lactic acid bacteria (2006), Microbiol. Mol. Biol. Rev., 70, 157-176.
[Ozimek 2006] Ozimek, L.K.; Kralj, S.; van der Maarel, M.J.; Dijkhuizen, L. The levansucrase and inulosucrase enzymes of Lactobacillus reuteri 121 catalyse processive and non-processive transglycosylation reactions (2006), Microbiology, 152, 1187-1196.
[Kang 2007] Kang, H.J.; Kim, J.H.; Chang, W.J.; Kim, E.S.; Koo, Y.M. Heterologous expression and optimized one-step separation of levansucrase via elastin-like polypeptides tagging system (2007), J. Microbiol. Biotechnol., 17, 1751-1757.
[Tian 2014] Tian, F.; Khodadadi, M.; Karboune, S. Optimization of levansucrase/endo-inulinase bi-enzymatic system for the production of fructooligosaccharides and oligolevans from sucrose (2014), J. Mol. Catal. B, 109, 85-93.
[Li 2015b] Li, R.; Zhang, T.; Jiang, B.; Mu, W.; Miao, M. Purification and characterization of an intracellular levansucrase derived from Bacillus methylotrophicus SK 21.002 (2015), Biotechnol. Appl. Biochem., 62, 815-822.
[Ishida 2016] Ishida, R.; Sakaguchi, K.; Matsuzaki, C.; Katoh, T.; Ishida, N.; Yamamoto, K.; Hisa, K. Levansucrase from Leuconostoc mesenteroides NTM048 produces a levan exopolysaccharide with immunomodulating activity (2016), Biotechnol. Lett., 38, 681-687.
[Mehmood 2015] Mehmood, A.; Abdallah, K.; Khandekar, S.; Zhurina, D.; Srivastava, A.; Al-Karablieh, N.; Alfaro-Espinoza, G.; Pletzer, D.; Ullrich, M.S. Expression of extra-cellular levansucrase in Pseudomonas syringae is controlled by the in planta fitness-promoting metabolic repressor HexR (2015), BMC Microbiol., 15, 48.
[Wu 2015] Wu, C.; Zhang, T.; Mu, W.; Miao, M.; Jiang, B. Biosynthesis of lactosylfructoside by an intracellular levansucrase from Bacillus methylotrophicus SK 21.002 (2015), Carbohydr. Res., 401, 122-126.
[Vigants 2013] Vigants, A.; Upite, D.; Scherbaka, R.; Lukjanenko, J.; Ionina, R. An influence of ethanol and temperature on products formation by different preparations of Zymomonas mobilis extracellular levansucrase (2013), Folia Microbiol. (Praha), 58, 75-80.
[Li 2015d] Li, W.; Yu, S.; Zhang, T.; Jiang, B.; Stressler, T.; Fischer, L.; Mu, W. Efficient biosynthesis of lactosucrose from sucrose and lactose by the purified recombinant levansucrase from Leuconostoc mesenteroides B-512 FMC (2015), J. Agric. Food Chem., 63, 9755-9763.
[Rasmussen 2014] Rasmussen, S.; Parsons, A.J.; Xue, H.; Liu, Q.; Jones, C.S.; Ryan, G.D.; Newman, J.A. Transcript profiling of fructan biosynthetic pathway genes reveals association of a specific fructosyltransferase isoform with the high sugar trait in Lolium perenne (2014), J. Plant Physiol., 171, 475-485.
[Wuerges 2015] Wuerges, J.; Caputi, L.; Cianci, M.; Boivin, S.; Meijers, R.; Benini, S. The crystal structure of Erwinia amylovora levansucrase provides a snapshot of the products of sucrose hydrolysis trapped into the active site (2015), J. Struct. Biol., 191, 290-298.
[Visnapuu 2015] Visnapuu, T.; Mardo, K.; Alamaee, T. Levansucrases of a Pseudomonas syringae pathovar as catalysts for the synthesis of potentially prebiotic oligo- and polysaccharides (2015), New Biotechnol., 32, 597-605.
[Kirtel 2018] Kirtel, O.; Menendez, C.; Versluys, M.; Van den Ende, W.; Hernandez, L.; Toksoy Oener, E. Levansucrase from Halomonas smyrnensis AAD6T first halophilic GH-J clan enzyme recombinantly expressed, purified, and characterized (2018), Appl. Microbiol. Biotechnol., 102, 9207-9220 .
[Phengnoi 2020] Phengnoi, P.; Charoenwongpaiboon, T.; Wangpaiboon, K.; Klaewkla, M.; Nakapong, S.; Visessanguan, W.; Ito, K.; Pichyangkura, R.; Kuttiyawong, K. Levansucrase from Bacillus amyloliquefaciens KK9 and its Y237S variant producing the high bioactive levan-type fructooligosaccharides (2020), Biomolecules, 10, 692 .
[Hill 2019] Hill, A.; Chen, L.; Mariage, A.; Petit, J.; De Berardinis, V.; Karboune, S. Discovery of new levansucrase enzymes with interesting properties and improved catalytic activity to produce levan and fructooligosaccharides (2019), Catal. Sci. Technol., 9, 2931-2944 .
[Jakob 2019] Jakob, F.; Quintero, Y.; Musacchio, A.; Estrada-de Los Santos, P.; Hernandez, L.; Vogel, R.F. Acetic acid bacteria encode two levansucrase types of different ecological relationship (2019), Environ. Microbiol., 21, 4151-4165 .
[Mostafa 2018] Mostafa, F.A.; Abdel Wahab, W.A.; Salah, H.A.; Nawwar, G.A.M.; Esawy, M.A. Kinetic and thermodynamic characteristic of Aspergillus awamori EM66 levansucrase (2018), Int. J. Biol. Macromol., 119, 232-239 .
[Jadaun 2019] Jadaun, J.S.; Narnoliya, L.K.; Agarwal, N.; Singh, S.P. Catalytic biosynthesis of levan and short-chain fructooligosaccharides from sucrose-containing feedstocks by employing the levansucrase from Leuconostoc mesenteroides MTCC10508 (2019), Int. J. Biol. Macromol., 127, 486-495 .
[Polsinelli 2019] Polsinelli, I.; Caliandro, R.; Salomone-Stagni, M.; Demitri, N.; Rejzek, M.; Field, R.A.; Benini, S. Comparison of the levansucrase from the epiphyte Erwinia tasmaniensis vs its homologue from the phytopathogen Erwinia amylovora (2019), Int. J. Biol. Macromol., 127, 496-501 .
[Kanjanatanin 2019] Kanjanatanin, P.; Pichyangkura, R.; Sitthiyotha, T.; Charoenwongpaiboon, T.; Wangpaiboon, K.; Chunsrivirot, S. Computational design of Bacillus licheniformis RN-01 levansucrase for control of the chain length of levan-type fructooligosaccharides (2019), Int. J. Biol. Macromol., 140, 1239-1248 .
[Polsinelli 2020] Polsinelli, I.; Caliandro, R.; Demitri, N.; Benini, S. The structure of sucrose-soaked levansucrase crystals from Erwinia tasmaniensis reveals a binding pocket for levanbiose (2020), Int. J. Mol. Sci., 21, 83 .
[Ruiz-Aceituno 2017] Ruiz-Aceituno, L.; Sanz, M.L.; de Las Rivas, B.; Munoz, R.; Kolida, S.; Jimeno, M.L.; Moreno, F.J. Enzymatic synthesis and structural characterization of theanderose through transfructosylation reaction catalyzed by levansucrase from Bacillus subtilis CECT 39 (2017), J. Agric. Food Chem., 65, 10505-10513 .
[Salama 2019] Salama, B.M.; Helmy, W.A.; Ragab, T.I.M.; Ali, M.M.; Taie, H.A.A.; Esawy, M.A. Characterization of a new efficient low molecular weight Bacillus subtilis NRC 16 levansucrase and its levan (2019), J. Basic Microbiol., 59, 1004-1015 .
[Li 2017] Li, W.; Yu, S.; Zhang, T.; Jiang, B.; Mu, W. Synthesis of raffinose by transfructosylation using recombinant levansucrase from Clostridium arbusti SL206 (2017), J. Sci. Food. Agric., 97, 43-49 .
[de Oliveira 2019] de Oliveira, R.L.; da Silva, M.F.; Converti, A.; Porto, T.S. Biochemical characterization and kinetic/thermodynamic study of Aspergillus tamarii URM4634 beta-fructofuranosidase with transfructosylating activity (2019), Biotechnol. Prog., 35, e2879.